RHEA:72907: D-mannose(out) + Na(+)(out) = D-mannose(in) + Na(+)(in)

Left side:
- D-mannose [D-mannopyranose] (outside): CHEBI:4208; formula C6H12O6, charge 0; SMILES OC[C@H]1OC(O)[C@@H](O)[C@@H](O)[C@@H]1O
- Na(+) [sodium(1+)] (outside): CHEBI:29101; formula Na, charge 1; SMILES [Na+]
Right side:
- D-mannose [D-mannopyranose] (inside): CHEBI:4208; formula C6H12O6, charge 0; SMILES OC[C@H]1OC(O)[C@@H](O)[C@@H](O)[C@@H]1O
- Na(+) [sodium(1+)] (inside): CHEBI:29101; formula Na, charge 1; SMILES [Na+]
Reaction SMILES (left to right): OC[C@H]1OC(O)[C@@H](O)[C@@H](O)[C@@H]1O.[Na+]>>OC[C@H]1OC(O)[C@@H](O)[C@@H](O)[C@@H]1O.[Na+]
Status: approved, transport across a membrane, chemically balanced.
Cross-references: Reactome R-HSA-429567.3; MetaCyc TRANS-RXN-493
Specific form of: D-mannose(out) + n Na(+)(out) = D-mannose(in) + n Na(+)(in) (RHEA:75475)

Enzymes curated in Swiss-Prot (5 proteins, 5 organisms):
- Homo sapiens (Human): SLC5A10, Sodium/mannose cotransporter SLC5A10 (A0PJK1; physiological direction left-to-right; experimental; PMID:22212718, PMID:24573086)
- Mus musculus (Mouse): Slc5a10, Sodium/mannose cotransporter SLC5A10 (Q5SWY8; physiological direction left-to-right; experimental; PMID:23451068)
- Bos taurus (Bovine): SLC5A10, Sodium/mannose cotransporter SLC5A10 (Q6R4Q5; physiological direction left-to-right; by similarity)
- Oryctolagus cuniculus (Rabbit): SLC5A10, Sodium/mannose cotransporter SLC5A10 (Q28610; physiological direction left-to-right; by similarity)
- Sus scrofa (Pig): SLC5A10, Sodium/mannose cotransporter SLC5A10 (Q5FY69; physiological direction left-to-right; by similarity)

Literature: PMID:24573086, PMID:22212718, PMID:23451068
